Ptgr1, prostaglandin reductase 1 (Rattus norvegicus)

Lipid-related gene in the LIPID MAPS Proteome Database (LMP012956). Gene ID 192227. UniProt P97584.

Synonyms: Dig1; Ltb4dh;
Alternate names: prostaglandin reductase 1; DIG-1; PRG-1; D3T-inducible gene 1 protein; dithiolethione-inducible gene-1; 15-oxoprostaglandin 13-reductase; leukotriene B4 12-hydroxydehydrogenase; dithiolethione-inducible gene 1 protein; NADP-dependent leukotriene B4 12-hydroxydehydrogenase;
Map Location: 5q24
EC Number: 1.3.1.-
Summary: may play a role in inhibition of chemically induced tumorigenesis [RGD, Feb 2006]
Catalytic Activity: 11-alpha-hydroxy-9,15-dioxoprost-5-enoate + NAD(P)(+) = (5Z)-(13E)-11-alpha-hydroxy-9,15-dioxoprosta-5,13- dienoate + NAD(P)H.
Catalytic Activity: A n-alkanal + NAD(P)(+) = an alk-2-enal + NAD(P)H.
Function: Functions as 15-oxo-prostaglandin 13-reductase and acts on 15-oxo-PGE1, 15-oxo-PGE2 and 15-oxo-PGE2-alpha. Has no activity towards PGE1, PGE2 and PGE2-alpha. Catalyzes the conversion of leukotriene B4 into its biologically less active metabolite, 12- oxo-leukotriene B4. This is an initial and key step of metabolic inactivation of leukotriene B4 (By similarity)
Induction: Up-regulated by 1,2-dithiole-3-thione (D3T)
Similarity: Belongs to the NADP-dependent oxidoreductase L4BD family
Subcellular Location: Cytoplasm .
Subunit: Monomer or homodimer
Reactome pathways: Arachidonic acid metabolism; Metabolism; Metabolism of lipids and lipoproteins; Synthesis of Leukotrienes (LT) and Eoxins (EX); Synthesis of Lipoxins (LX); Synthesis of Prostaglandins (PG) and Thromboxanes (TX)
GO function: 13-prostaglandin reductase activity (IEA); 15-oxoprostaglandin 13-oxidase activity (IEA); 2-alkenal reductase [NAD(P)] activity (IEA); zinc ion binding (IEA)
GO process: response to toxic substance (IEP)
GO component: cytoplasm (IEA); extracellular vesicular exosome (IEA)
Domains: Alcohol dehydrogenase superfamily, zinc-type; Alcohol dehydrogenase, C-terminal; GroES (chaperonin 10)-like; Leukotriene B4 12-hydroxydehydrogenase/15-oxo-prostaglandin 13-reductase; NAD(P)-binding domain